hsa-miR-3943
Homo sapiens, miRTarBase

Content: experimentally tested microRNA to target interactions; genes are those of the organism named

Weak evidence from CLASH, PMID 23622248 (3):
RPS2, HSP90AA1, CD63

Weak evidence from HITS-CLIP, PMID 19536157 (10):
MTMR1, VTA1, SLC2A8, UNC13A, SLC39A13, KIF6, PEA15, RXFP4, METTL21A, PIANP

Weak evidence from HITS-CLIP, PMID 23313552 (8):
- MLLT1 (MLLT1 super elongation complex subunit)
- NSD1 (nuclear receptor binding SET domain protein 1)
- SCAI (suppressor of cancer cell invasion)
- TEX261 (testis expressed 261)
- GDPD5 (glycerophosphodiester phosphodiesterase domain containing 5)
- PARP2 (poly(ADP-ribose) polymerase 2)
- FANCA (FA complementation group A)
- MSL2 (MSL complex subunit 2)

Weak evidence from HITS-CLIP, PMID 23824327 (12):
BCAS2, CCDC134, COBLL1, FOXP4, KIF26A, NEXMIF, NODAL, SIRPA, TMEM109, TOM1L2, UBE2Z, VWA1

Weak evidence from HITS-CLIP, PMID 27418678 (1):
PXMP4

Weak evidence from HITS-CLIP, PMID 28735896 (1):
TEX22

Weak evidence from PAR-CLIP, PMID 20371350 (5):
BIRC5 PARP16 PTP4A1 REST RPL7L1

Weak evidence from PAR-CLIP, PMID 21572407 (3):
PTPDC1, TVP23B, TVP23C

Weak evidence from PAR-CLIP, PMID 22012620 (6):
BCL2L2, NUDCD3, OTUB2, PNMA5, PRMT7, TSLP

Weak evidence from PAR-CLIP, PMID 22100165 (1):
ICAM3

Weak evidence from PAR-CLIP, PMID 22291592 (1):
- EMP1 (epithelial membrane protein 1)

Weak evidence from PAR-CLIP, PMID 23446348 (8):
GTF2F1, IRF4, NPFFR1, SMC1A, STMN1, SURF4, YWHAZ, ZNF264

Weak evidence from PAR-CLIP, PMID 23592263 (7):
DLG5, BBC3, HCN2, DLL4, ADCY9, PER3, STARD7

Weak evidence from PAR-CLIP, PMID 24398324 (1):
ABCF2

Weak evidence from PAR-CLIP, PMID 26701625 (6):
POLDIP3, ARGLU1, SRF, PWWP3A, FAM53B, STK11

Weak evidence from PAR-CLIP, PMID 27292025 (5):
- MCFD2 (multiple coagulation factor deficiency 2, ER cargo receptor complex subunit)
- NSG2 (neuronal vesicle trafficking associated 2)
- NEURL1 (neuralized E3 ubiquitin protein ligase 1)
- GPRC5B (G protein-coupled receptor class C group 5 member B)
- BMP8A (bone morphogenetic protein 8a)
